Organism: Bacillus subtilis 168
Source: SubtiWiki functional category

Genes and their functions:
- pcrA (BSU_06610): coupling of DNA replication, transcription, recombination and segregation
- yerB (BSU_06570): unknown

The category is: Additional genes

Parent categories: Prophages and mobile genetic elements > Mobile genetic elements
